# (6R,7S)-6,7-Epoxyoctadecanoic acid
KEGG compound C13791
Also called: 6R,7S-Epoxy-octadecanoic acid; 6R,7S-Epoxy-octadecanoate

Properties
* Formula: C18H34O3
* Exact mass: 298.2508
* Mol weight: 298.4608

Classification
* Lipids > FA  Fatty acyls > FA02 Octadecanoids > FA0200 Other Octadecanoids

Cross-references
* PubChem: 854036
* ChEBI: 34004
* LIPIDMAPS: LMFA02000275
* 3DMET: B04578
* NIKKAJI: J2.786.441D
